Pathway figure: Function of CAFs and HGF in the tumor microenvironment of CCA
Paper: Function of histamine-driven cancer-associated fibroblast and hepatocyte growth factor in the progression of cholangiocarcinoma. Xin Wang, et al. Gastroenterol Rep (Oxf). 2025;13(NA). PMC12493034, F7
Automatic matches of the figure's words to Homo sapiens gene names (unchecked): HRH2, HGF, MMP10

Caption: Function of CAFs and HGF in the tumor microenvironment of CCA. In the tumor microenvironment of CCA, HA derived from MCs activates the HA–HRH2 signaling pathway in CAF cells, leading to the phosphorylation of ERK. This activation upregulates the nuclear translocation of transcription factor HIF-1α, which subsequently enhances the transcription, translation, and secretion of HGF. Accumulated HGF binds to the specific receptor c-MET on CCA cells, promoting its phosphorylation. This activation stimulates the MAPK pathway, leading to the upregulation and phosphorylation of the transcription factor FOSL1. Consequently, this leads to the upregulation and secretion of MMP10, thereby promoting the invasion and migration of cholangiocarcinoma cells
